EMT5 (SGD:S000006661)
Organism: Saccharomyces cerevisiae S288C
Type: Gene Ontology causal activity model

Annotated activities:
- EMT5 acts in translational elongation [curator inference: PMID 9023104]
- EMT5 has triplet codon-amino acid adaptor activity [match to sequence model: PMID 9023104]
Other statements:
- EMT5 (located in cytosol) [curator inference: PMID 9023104]